Reaction: hydrogencarbonate (MNXM1094693) [side 1] + Glutathionyl-leuc4 (MNXM162246) [side 1] + Prostaglandin-f2beta (MNXM740258) [side 2] = hydrogencarbonate (MNXM1094693) [side 2] + Glutathionyl-leuc4 (MNXM162246) [side 2] + Prostaglandin-f2beta (MNXM740258) [side 1]
Mass and charge balanced. Transport between compartments.

The same reaction in each source database:
- BiGG: Bicarbonate [extracellular] + Glutathionyl-leuc4 [extracellular] + Prostaglandin-f2beta [cytosol] = Bicarbonate [cytosol] + Glutathionyl-leuc4 [cytosol] + Prostaglandin-f2beta [extracellular]

Names: Resistance-Nodulation-Cell Division (RND)
EC numbers: 2.A.60.1.5
Source identifiers: BiGG r2296
MetaNetX MNXR106193
